Endog (MGI:MGI:1261433)
GO-CAM causal activity model. Organism: Mus musculus.

Annotated activities:
- Endog acts causally upstream of or within apoptotic DNA fragmentation [PMID 14663139]
- Endog acts causally upstream of or within in utero embryonic development [PMID 14663139]
- Endog acts causally upstream of or within response to antibiotic [PMID 14663139]
- Endog acts causally upstream of or within positive regulation of apoptotic process [PMID 14663139]
- Endog acts causally upstream of or within response to tumor necrosis factor [PMID 14663139]
Other statements:
- Endog (located in mitochondrion (part of brain)) [PMID 14651853]
- Endog (located in mitochondrion (part of heart)) [PMID 14651853]
- Endog (located in mitochondrion (part of liver)) [PMID 14651853]
- Endog (located in mitochondrion (part of metanephros)) [PMID 14651853]
- Endog (located in mitochondrion) [PMID 18614015]